Organism: Homo sapiens
Source: HTRIdb
Content: experimentally verified transcription factor binding to human genes, grouped by technique and paper

Chromatin Immunoprecipitation, PMID 16756717 (1):
- MLH1 (mutL homolog 1)

Electrophoretic Mobility Shift Assay, PMID 15757903 (1):
PTN

Transcription factor: HOXA5 (homeobox A5)
